Automatic matches of the figure's words to Homo sapiens gene names (unchecked): MARVELD1, SMG1, UPF1

Caption: MARVELD1 promotes NMD pathway through enhancing the association between UPF1/SMG1 and PTC-containing mRNA in normal cells, while MARVELD1 silencing by epigenetic modification attenuates NMD in lung cancer cells.
Paper: Biological and clinical significance of epigenetic silencing of MARVELD1 gene in lung cancer. Ming Shi, et al. Sci Rep. 2014;4:7545. PMC4269892, F6
Pathway figure: Biological and clinical significance of epigenetic silencing of MARVELD1 gene in lung cancer
